# versicolorin B desaturase
KEGG ortholog K24439
Symbol: STCL, CYP60B1
EC: 1.14.-.-

[Reactions catalysed]
  Versicolorin B + Oxygen + NADPH + H+ <=> Versicolorin A + NADP+ + 2 H2O (R10479)

[Pathways]
  Aflatoxin biosynthesis (map00254)
  Metabolic pathways (map01100)
  Biosynthesis of secondary metabolites (map01110)

[Modules]
  Aflatoxin biosynthesis, malonyl-CoA => aflatoxin B1 (M00937)

[Functional classification]
  KEGG Orthology (KO) > Brite Hierarchies > Protein families: metabolism > Cytochrome P450
  Cytochrome P450 > Cytochrome P450, fungi type > CYP60 family

[Cross-references]
  COG: COG2124

[References]
  Kelkar HS et al. Aspergillus nidulans stcL encodes a putative cytochrome P-450 monooxygenase required for bisfuran desaturation during aflatoxin/sterigmatocystin biosynthesis. J Biol Chem 272:1589-94 (1997) PMID:8999832
  Kelly DE et al. The CYPome (Cytochrome P450 complement) of Aspergillus nidulans. Fungal Genet Biol 46 Suppl 1:S53-61 (2009) doi:10.1016/j.fgb.2008.08.010
